Curated chemical-gene interactions, Comparative Toxicogenomics Database
Organism: organism not stated

The compound results in decreased activity of protein:
- NOS1 (PMID 11006970)

Interactions in context:
- the compound binds to and results in decreased activity of NOS1 protein (PMID 15245872)

Compound: 7-nitroindazole (MeSH C080122)
